Category: Maple Syrup Urine Disease, Type IA
Organism: Homo sapiens
Source: DisGeNet, disease

Members (3):
BCKDHA, BCKDHB, DBT